Arf6 signaling events
Signed pathway graph from NCI-PID. Organism: Homo sapiens.

- GTP activates or gives rise to (+) ARF6/GDP; ARNO/beta Arrestin1-2; GDP; ARRB2; ARF6/GTP
- PI-3-4-5-P3 activates or gives rise to (+) ARF6/GDP; GRP1; CYTH2
- GRP1 activates or gives rise to (+) ARF6/GTP
- PI-4-5-P2 activates or gives rise to (+) ARF6/GTP; ARF6/GDP
- ADAP1 activates or gives rise to (+) ARF6/GDP
- IQSEC1 activates or gives rise to (+) ARF6/GTP
- EGFR/EGFR/EGF/EGF/ARFGEP100 is a complex of IQSEC1, EGFR/EGFR/EGF/EGF
- EGFR/EGFR/EGF/EGF/ARFGEP100 activates or gives rise to (+) ARF6/GTP
- ACAP1 activates or gives rise to (+) ARF6/GDP
- ACAP2 activates or gives rise to (+) ARF6/GDP
- ADRB2 activates or gives rise to (+) ARF6/GTP
- AGTR1 activates or gives rise to (+) ARF6/GTP
- ARAP2 activates or gives rise to (+) ARF6/GDP
- Ephrin A1/EPHA2/NCK1/GIT1 activates or gives rise to (+) ARF6/GDP
- FBXO8 activates or gives rise to (+) ARF6/GDP
- GIT1 activates or gives rise to (+) ARF6/GDP
- Gq family activates or gives rise to (+) ARF6/GTP
- HGF/MET activates or gives rise to (+) ARF6/GTP
- LHGCR activates or gives rise to (+) ARF6/GTP
- Phosphatidic acid activates or gives rise to (+) ARF6/GDP
- SRC activates or gives rise to (+) ARF6/GTP
- TSHR activates or gives rise to (+) ARF6/GTP
- USP6 activates or gives rise to (+) ARF6/GDP
- EFA6/PI-4-5-P2 is a complex of actin filament binding, PI-4-5-P2, EFA6
- EFA6/PI-4-5-P2 activates or gives rise to (+) ARF6/GTP
- alphaIIb/beta3 Integrin activates or gives rise to (+) ARF6/GTP
- alphaIIb/beta3 Integrin/paxillin/GIT1 inhibits (-) ARF6/GTP
- endosomal lumen acidification activates or gives rise to (+) ARF6/GTP
- fibronectin binding activates or gives rise to (+) ARF6/GTP
- CENTA1/KIF3B is a complex of microtubule-based process, KIF13B, ADAP1
- CENTA1/KIF3B inhibits (-) ARF6/GDP
- receptor agonist activity activates or gives rise to (+) ARF6/GTP
- somatostatin receptor activity activates or gives rise to (+) ARF6/GTP
- ARRB2 activates or gives rise to (+) GDP; ARRB2; ARF6/GTP
- LHCGR/beta Arrestin2 is a complex of LHCGR, ARRB2
- LHCGR/beta Arrestin2 promotes (+) desensitization of G-protein coupled receptor protein signaling pathway (process)
- CYTH2 activates or gives rise to (+) ARF6/GTP
- IPCEF1/ARNO is a complex of EGFR/EGFR/EGF/EGF, CYTH2, PIP3-E
- IPCEF1/ARNO activates or gives rise to (+) ARF6/GTP
- GNAQ/ARNO is a complex of CYTH2, GNAQ
- GNAQ/ARNO activates or gives rise to (+) ARF6/GTP
- ARNO/beta Arrestin1-2 activates or gives rise to (+) GDP; ARNO/beta Arrestin1-2; ARF6/GTP
- ARF6/GTP activates or gives rise to (+) CYTH2; phosphate; ARF6/GDP
- ARF6/GDP activates or gives rise to (+) ARF6/GDP; ARNO/beta Arrestin1-2; GDP; ARRB2; ARF6/GTP
- ARF6/GDP/GULP/ACAP1 is a complex of GULP1, ARF6/GDP
- ARF6/GDP/GULP/ACAP1 inhibits (-) ARF6/GDP

Genes (29): ACAP1, ACAP2, ADAP1, ADRB2, AGTR1, ARAP2, ARF6, ARRB2, CYTH2, CYTH3, EGF, EGFR, EPHA2, FBXO8, GIT1, GNAQ, GULP1, HGF, IPCEF1, IQSEC1, KIF13B, KIF3B, LHCGR, MET, NCK1, PSD, SRC, TSHR, USP6